Regulated entity: TEAD4
Type: protein
Organism: Homo sapiens
Identifier: Q15561
Protein name: Transcriptional enhancer factor TEF-3

Curated causal relations that act on it:
1. WWTR1 (WW domain-containing transcription regulator protein 1) up-regulates TEAD4 by binding.
  Evidence (PMID 23431053; Homo sapiens; YAP/TAZ mainly bind to the transcription factors TEAD1??4 to regulate genes involved in cell proliferation and cell death.): When dephosphorylated, yap/taz enter nuclei and induce gene transcription by interacting with transcription factors tead14.
2. YAP1 (Transcriptional coactivator YAP1) up-regulates TEAD4 by binding.
  Evidence (PMID 23431053; Homo sapiens; Crystallographic data revealed that the N-terminal TEAD-binding domain of YAP wraps around a globular structure formed by the C-terminal domains of TEAD1, 2 and 4): When dephosphorylated, yap/taz enter nuclei and induce gene transcription by interacting with transcription factors tead14.
3. YAP1 (Transcriptional coactivator YAP1) up-regulates the activity of TEAD4 by binding.
  Evidence (PMID 33358571; Homo sapiens): The multifunctional cytokine TGF-β has been identified as a potent inducer of CTGF expression, activating CTGF transcription through the canonical Smad signaling pathway. It is worth noting that TGF-β synergizes with Hippo–Yes-associated protein (YAP) signaling, a key regulator of tumorigenesis, to induce the expression of CTGF by the formation of a YAP-TEAD4-Smad3-p300 complex on the CTGF promoter